EC 1.10.3.2, laccase (SABIO-RK enzyme)
Other names: benzenediol:oxygen oxidoreductase; urishiol oxidase; urushiol oxidase; p-diphenol oxidase
Class: Oxidoreductases > Acting on diphenols and related substances as donors > With oxygen as acceptor

Reactions measured:
- O2 + 4 Benzenediol <-> 2 H2O + 4 Benzosemiquinone
- O2 + 2,2'-Azino-bis(3-ethylbenzthiazoline-6-sulfonic acid) <-> 2 H2O + Oxidized 2,2'-azino-bis(3-ethylbenzthiazoline-6-sulfonic acid)
- O2 + Syringaldazine <-> 2 H2O + Oxidized syringaldazine
- O2 + 2,6-Dimethoxyphenol <-> 2 H2O + Oxidized donor
- 2 H+ + H2O2 + 2 Hexacyanoferrate(II) <-> 2 H2O + 2 Hexacyanoferrate(III)
- O2 + 2 Catechol <-> 2 H2O + 2 1,2-Benzoquinone
- O2 + Guaiacol <-> 2 H2O + Oxidized guaiacol
- O2 + Sinapate <-> 2 H2O + Oxidized donor
- O2 + 1,2,3-Trihydroxybenzene <-> 2 H2O + Oxidized pyrogallol
- O2 + Dopamine <-> 2 H2O + Oxidized donor
- O2 + Catechol <-> 2 H2O + Oxidized donor
- O2 + 4-Methylcatechol <-> 2 H2O + Oxidized donor
- O2 + 1,2,3-Trihydroxybenzene <-> 2 H2O + Oxidized donor
- O2 + Syringic acid <-> 2 H2O + Oxidized donor
- O2 + 2,3-Dihydroxybenzoate <-> 2 H2O + Oxidized donor
- O2 + N,N,N',N'-Tetramethyl-p-phenylenediamine <-> 2 H2O + Oxidized N,N,N',N'-Tetramethyl-p-phenylenediamine
- 4 Cu+ + 4 H+ + O2 <-> 4 Cu2+ + 2 H2O
- O2 + L-Dopa <-> 2 H2O + Oxidized L-Dopa
- O2 + Syringaldehyde <-> 2 H2O + Oxidized donor
- O2 + Acetosyringone <-> 2 H2O + Oxidized donor
- O2 + Methyl syringate <-> 2 H2O + Oxidized donor
- O2 + Amplex Red <-> 2 H2O + Resorufin
- O2 + Quercetin <-> 2 H2O + Oxidized donor
- O2 + Morin <-> 2 H2O + Oxidized donor
- O2 + Myricetin <-> 2 H2O + Oxidized donor
- O2 + o-Dianisidine <-> 2 H2O + Oxidized o-dianisidine
- O2 + L-Dopa <-> 2 H2O + Oxidized donor
- O2 + 1,2-Diaminobenzene <-> 2 H2O + Oxidized donor
- O2 + 2 Hydroquinone <-> 2 H2O + 2 1,4-Benzoquinone
- O2 + 3,3'-Dimethylbenzidine <-> 2 H2O + Oxidized donor
- O2 + 2 Potassium ferrocyanide <-> 2 H2O + 2 Potassium ferricyanide
- O2 + Hydroquinone <-> 2 H2O + Oxidized donor
- O2 + p-Phenylenediamine <-> 2 H2O + Oxidized donor
- O2 + 1-(3-Methoxy-4-hydroxy)-2-(2-methoxyphenoxy)-1,3-dihydroxypropane <-> Unknown + 2 H2O + 4-Hydroxy-3-methoxy-benzaldehyde
- O2 + Eugenol <-> 2 H2O + Oxidized donor
- H2O2 + 2,6-Dimethoxyphenol <-> 2 H2O + Oxidized donor
- O2 + 1,8-Diaminonaphthalene <-> 2 H2O + Oxidized donor
- O2 + 3,3',5,5'-Tetramethylbenzidine <-> 2 H2O + Oxidized donor
- O2 + Mordant Black 9 <-> 2 H2O + Oxidized donor
- O2 + Acid Blue 62 <-> 2 H2O + Oxidized donor
- O2 + Acid Black 194 <-> 2 H2O + Oxidized donor
- Cu2+ + O2 + Reactive black 5 <-> 2 H2O + Oxidized reactive black 5
- O2 + Osmium complex <-> 2 H2O + Oxidized osmium complex
- O2 + 2 Hexacyanoferrate(II) <-> 2 H2O + 2 Hexacyanoferrate(III)
- 4 H+ + 4 I- + O2 <-> 2 H2O + 2 Iodine
- O2 + 3,4-Dihydroxybenzoate <-> 2 H2O + Oxidized donor
- O2 + Enterochelin <-> 2 H2O + Oxidized donor
- O2 + 3-Hydroxyanthranilate <-> 2 H2O + Oxidized donor
- O2 + Aflatoxin B1 <-> 2 H2O + Oxidized donor
- O2 + 2 2,6-Dimethoxyphenol <-> 2 H2O + Cerulignone
- O2 + Sudan Orange G <-> 2 H2O + Oxidized Sudan Orange G
- O2 + Malachite green <-> 4-(Dimethylamino)phenol + 4-(Dimethylamino)benzophenone
- O2 + Sinapoylcholine <-> 2 H2O + Oxidized donor
- O2 + 2 Bilirubin <-> 2 H2O + 2 Biliverdin
- O2 + Reactive black 5 <-> 2 H2O + Oxidized reactive black 5
- O2 + alpha-Naphthol <-> 2 H2O + Oxidized donor
- Small laccase (SLAC) <-> Small laccase (SLAC) (inactive)